Target: OR2B2
Organism: Homo sapiens
Identifier: Q9GZK3
Protein name: Olfactory receptor 2B2

Regulation collected from pathway and interaction resources:
1. AR (Androgen receptor) regulates transcription of OR2B2 [HTRIdb; PMID 20610535]
2. FOXP3 (Forkhead box protein P3) regulates transcription of OR2B2 [HTRIdb; PMID 20554955]

Intercellular roles and location: cell surface, extracellular, plasma membrane, plasma membrane transmembrane, receptor, transmembrane